Left side:
- 13,14-dihydro-15-oxo-prostaglandin F1alpha [13,14-dihydro-15-keto-PGF1α(1−)]: CHEBI:133411; formula C20H35O5, charge -1; SMILES CCCCCC(=O)CC[C@@H]1[C@@H](CCCCCCC(=O)[O-])[C@@H](O)C[C@H]1O
- NADP(+) [NADP(3−)]: CHEBI:58349; formula C21H25N7O17P3, charge -3; SMILES NC(=O)c1ccc[n+]([C@@H]2O[C@H](COP(=O)([O-])OP(=O)([O-])OC[C@H]3O[C@@H](n4cnc5c(N)ncnc54)[C@H](OP(=O)([O-])[O-])[C@@H]3O)[C@@H](O)[C@H]2O)c1
Right side:
- 15-oxoprostaglandin F1alpha [15-ketoprostaglandin F1α(1−)]: CHEBI:79072; formula C20H33O5, charge -1; SMILES CCCCCC(=O)/C=C/[C@@H]1[C@@H](CCCCCCC(=O)[O-])[C@@H](O)C[C@H]1O
- NADPH [NADPH(4−)]: CHEBI:57783; formula C21H26N7O17P3, charge -4; SMILES NC(=O)C1=CN([C@@H]2O[C@H](COP(=O)([O-])OP(=O)([O-])OC[C@H]3O[C@@H](n4cnc5c(N)ncnc54)[C@H](OP(=O)([O-])[O-])[C@@H]3O)[C@@H](O)[C@H]2O)C=CC1
- H(+) [hydron]: CHEBI:15378; formula H, charge 1; SMILES [H+]
Reaction SMILES (left to right): CCCCCC(=O)CC[C@@H]1[C@@H](CCCCCCC(=O)[O-])[C@@H](O)C[C@H]1O.NC(=O)C1=CC=C[N+]([C@@H]2O[C@H](COP(=O)([O-])OP(=O)([O-])OC[C@H]3O[C@@H](N4C=NC5=C4N=CN=C5N)[C@H](OP(=O)([O-])[O-])[C@@H]3O)[C@@H](O)[C@H]2O)=C1>>CCCCCC(=O)/C=C/[C@@H]1[C@@H](CCCCCCC(=O)[O-])[C@@H](O)C[C@H]1O.NC(=O)C1=CN([C@@H]2O[C@H](COP(=O)([O-])OP(=O)([O-])OC[C@H]3O[C@@H](N4C=NC5=C4N=CN=C5N)[C@H](OP(=O)([O-])[O-])[C@@H]3O)[C@@H](O)[C@H]2O)C=CC1.[H+]
Status: approved, chemically balanced.

Enzymes curated in Swiss-Prot (15 proteins, 8 organisms):
- Homo sapiens (Human): PTGR1, Prostaglandin reductase 1 (Q14914; physiological direction right-to-left; experimental; PMID:25619643); PTGR3, Prostaglandin reductase 3 (Q8N4Q0; by similarity); PTGR2, Prostaglandin reductase 2 (Q8N8N7; physiological direction right-to-left; by similarity)
- Mus musculus (Mouse): Ptgr3, Prostaglandin reductase-3 (Q8BGC4; experimental; PMID:23821743); Ptgr2, Prostaglandin reductase 2 (Q8VDQ1; physiological direction right-to-left; experimental; PMID:17449869); Ptgr1, Prostaglandin reductase 1 (Q91YR9; physiological direction right-to-left; by similarity)
- Bos taurus (Bovine): PTGR3, Prostaglandin reductase-3 (Q24K16; by similarity); PTGR2, Prostaglandin reductase 2 (Q32L99; physiological direction right-to-left; by similarity); PTGR1, Prostaglandin reductase 1 (Q3SZJ4; physiological direction right-to-left; by similarity)
- Cavia porcellus (Guinea pig): Ptgr1, Prostaglandin reductase 1 (Q9EQZ5; physiological direction right-to-left; by similarity)
- Oryctolagus cuniculus (Rabbit): PTGR1, Prostaglandin reductase 1 (Q28719; physiological direction right-to-left; by similarity)
- Pongo abelii (Sumatran orangutan) (Pongo pygmaeus abelii): PTGR2, Prostaglandin reductase 2 (Q5R806; physiological direction right-to-left; by similarity)
- Rattus norvegicus (Rat): Ptgr1, Prostaglandin reductase 1 (P97584; physiological direction right-to-left; by similarity); Ptgr2, Prostaglandin reductase 2 (Q5BK81; physiological direction right-to-left; by similarity)
- Sus scrofa (Pig): PTGR1, Prostaglandin reductase 1 (Q29073; physiological direction right-to-left; by similarity)

Literature: PMID:17449869, PMID:25619643, PMID:23821743

These participants make up RHEA:50592: 13,14-dihydro-15-oxo-prostaglandin F1alpha + NADP(+) = 15-oxoprostaglandin F1alpha + NADPH + H(+)
